# BTG2
Organism: Homo sapiens
Identifier: P78543
Protein name: Protein BTG2

Regulation collected from pathway and interaction resources:
1. TP53 (Cellular tumor antigen p53) activates BTG2 [SPIKE, Wang; PMID 10669755, 8944033]
2. MAPK1 (Mitogen-activated protein kinase 1) acts on BTG2 [dbPTM; PMID 15788397]
3. MAPK14 (Mitogen-activated protein kinase 14) acts on BTG2 [dbPTM, iPTMnet; PMID 15788397]
4. MAPK3 (Mitogen-activated protein kinase 3) acts on BTG2 [dbPTM; PMID 15788397]
5. PRKCA (Protein kinase C alpha type) acts on BTG2 [HPRD, PhosphoPoint; PMID 11237868]
6. RARA (Retinoic acid receptor alpha) activates BTG2 [SPIKE; PMID 17234770]
7. Signalling regulators without a cited paper, each inhibits BTG2: PHB2 [Wang]
8. TP53 (Cellular tumor antigen p53) induces transcription of BTG2 [DoRothEA-A, DoRothEA-reviews, ExTRI, NTNU.Curated, PAZAR, RegNetwork, TRED, TRRUST, DoRothEA confidence A; PMID 10321740, 15741235, 16581545, 19031424, 19551855, 21394211]
9. AR (Androgen receptor) represses transcription of BTG2 [ExTRI, HTRIdb, SIGNOR, TRRUST, DoRothEA confidence D; PMID 16281084, 21172304, 20610535]
10. ASCL1 (Achaete-scute homolog 1) induces transcription of BTG2 [Pavlidis2021; PMID 19191219]
11. CEBPB (CCAAT/enhancer-binding protein beta) induces transcription of BTG2 [ExTRI, NTNU.Curated; PMID 21292824]
12. CREB1 (Cyclic AMP-responsive element-binding protein 1) induces transcription of BTG2 [ExTRI, NTNU.Curated; PMID 22607375]
13. ESR1 (Estrogen receptor) represses transcription of BTG2 [DoRothEA-A, ExTRI, HTRI, HTRIdb, TRRUST, DoRothEA confidence A; PMID 19117054]
14. ESR2 (Estrogen receptor beta) induces transcription of BTG2 [ExTRI, NTNU.Curated; PMID 21120602]
15. FOXM1 (Forkhead box protein M1) induces transcription of BTG2 [TRRUST, DoRothEA confidence D; PMID 19615363]
16. HIF1A (Hypoxia-inducible factor 1-alpha) induces transcription of BTG2 [ExTRI, NTNU.Curated; PMID 22116304]
17. NEUROG2 (Neurogenin-2) induces transcription of BTG2 [Pavlidis2021; PMID 19191219]
18. NFKB1 (Nuclear factor NF-kappa-B p105 subunit) induces transcription of BTG2 [TRRUST, DoRothEA confidence D; PMID 17363596]
19. PHB2 (Prohibitin-2) represses transcription of BTG2 [TRRUST; PMID 19117054]
20. RARA (Retinoic acid receptor alpha) induces transcription of BTG2 [DoRothEA-A, PAZAR, TFe, DoRothEA confidence A; PMID 17234770]
21. RELA (Transcription factor p65) induces transcription of BTG2 [ExTRI, NTNU.Curated, TRRUST, DoRothEA confidence D; PMID 17363596]
22. RXRA (Retinoic acid receptor RXR-alpha) induces transcription of BTG2 [TFactS; PMID 17234770]
23. hsa-miR-21 targets the mRNA of BTG2 [miR2Disease, miRTarBase, miRecords, ncRDeathDB; PMID 19546886, 23446999, 23857284, 24821435, 35870960, 17991735, 21940630]
24. hsa-miR-32-5p targets the mRNA of BTG2 [miRTarBase, ncRDeathDB; PMID 26394836, 22266859]
25. hsa-miR-125b targets the mRNA of BTG2 [miRTarBase; PMID 27613090]
26. hsa-miR-146b-5p targets the mRNA of BTG2 [miRTarBase; PMID 33844600]
27. hsa-miR-15a-5p targets the mRNA of BTG2 [miRTarBase; PMID 36841760]
28. hsa-miR-21* targets the mRNA of BTG2 [ncRDeathDB; PMID 21940630]
29. hsa-miR-25-3p targets the mRNA of BTG2 [miRTarBase; PMID 32692910]
30. hsa-miR-27a targets the mRNA of BTG2 [miRTarBase; PMID 27409164]
31. hsa-miR-32-3p targets the mRNA of BTG2 [ncRDeathDB; PMID 22266859]
32. hsa-miR-93 targets the mRNA of BTG2 [miRTarBase; PMID 34861847]
33. Phosphorylation at Ser147 by MAPK1 [dbPTM; PMID 15788397]; MAPK3 [dbPTM; PMID 15788397]
34. Phosphorylation at Ser149 by MAPK14 [dbPTM; PMID 15788397]
35. Binding partners, no direction known: CNOT7 [HINT, HPRD, HuRI, IntAct; PMID 11136725, 11429045, 9712883, 25416956, 32296183]; CNOT8 [HINT, HPRD, IntAct, Lit-BM-17; PMID 11136725, 25416956]

Intercellular roles and location: intracellular